GTPase-activating protein ARHGAP26 in human cancers
The role of GTPase-activating protein ARHGAP26 in human cancers. Lingye Zhang, et al. Mol Cell Biochem. 2022;477(1):319-326. PMC8755663, F2

The cycle of the GTP-binding and GTP-hydrolysis and signaling functions of Rho GTPases involved in cells. The schematic shows how GEFs, GAPs, and GDIs regulate the cycle of the Rho GTPase signaling pathway and the associated cell behaviors. GEF guanine nucleotide exchange factor, GAP GTPase-activating protein; GDI Rho GDP dissociation inhibitor
